rapA-rluA
Escherichia coli K-12 MG1655, RegulonDB 14.5

Location: 59687-63264, reverse strand
Promoter sequences: the transcription start is the capital letter

Genes in order:
1. rapA (b0059): RNA polymerase-binding ATPase and RNAP recycling factor
2. rluA (b0058): 23S rRNA pseudouridine746 and tRNA pseudouridine32 synthase

Transcription units:
- rapA, from promoter rapAp3 (sigma70), start -324 from rapA, sequence agaaaaccaaaagcgtggtcgccccttgcaatatcagaatcgcggcaccattaagtacgtAtggaccaccaacggcccgga. Weak evidence, PMID 16818608.
- rapA, rluA, from promoter rapAp1 (sigma70), start -94 from rapA, sequence gagttcgccagataccattttgatgcgtgacgaatgctttgccatccagtaccatagcgcCctttccattcctggacctga. Weak evidence.
- rapA, from promoter rapAp2 (sigma32), start -324 from rapA, sequence agaaaaccaaaagcgtggtcgccccttgcaatatcagaatcgcggcaccattaagtacgtAtggaccaccaacggcccgga. Weak evidence, PMID 16818608.
